Benzoate degradation via CoA ligation in Pseudomonas aeruginosa UCBPP-PA14
Subsystem of Pseudomonas aeruginosa UCBPP-PA14 (BioModels MODEL2106110001), a genome-scale metabolic model of Pseudomonas aeruginosa UCBPP-PA14. It holds 1 reaction and 3 genes.

1. benzoate 1,2-dioxygenase (rxn03897), EC 1.14.12.10
   NADH + O2 + H+ + Benzoate → NAD + cis-1,2-dihydroxybenzoate  (cytosol)
   Genes: xylX [PA14_32080] and xylY [PA14_32100] and xylZ [PA14_32110]
   Rhea 12633, 12634; KEGG R05621; MetaNetX MNXR986